Relations of Homo sapiens ZSCAN5DP in Comparative Toxicogenomics Database, through Pathway Commons

ZSCAN5DP is affected by sodium arsenite [PMID 29301061].